PARP12: innate immunity interactions
Curated in InnateDB. Organism: Homo sapiens.

Bcl11b interacts with PARP12 (physical association; Bcl11b dna, PARP12 dna). chromatin immunoprecipitation assay, epithelial cell, embryonic kidney cell line, PMID 24623795
CCNT1 interacts with PARP12 (physical association; PARP12 dna). chromatin immunoprecipitation assay, epithelial cell, embryonic kidney cell line, PMID 24623795
CDK9 interacts with PARP12 (physical association; PARP12 dna). chromatin immunoprecipitation assay, epithelial cell, embryonic kidney cell line, PMID 24623795
HEXIM1 interacts with PARP12 (physical association; PARP12 dna). chromatin immunoprecipitation assay, epithelial cell, embryonic kidney cell line, PMID 24623795
RNF2 interacts with PARP12 (physical association). coimmunoprecipitation, epithelial cell, prostate gland, PMID 24457600; affinity chromatography technology, PMID 24457600